Organism: Homo sapiens

Regulation collected from pathway and interaction resources:
- ESR1 (Estrogen receptor) regulates transcription of [this gene product] [HTRIdb; PMID 18414489]
- MYC (Myc proto-oncogene protein) induces transcription of [this gene product] [DoRothEA-A, HTRI, HTRIdb, RegNetwork, TRED, DoRothEA confidence A; PMID 12695333]
- Binding partners, no direction known: [this gene product] [HINT, HPRD; PMID 15003450, 19374450, 19940122, 20444686, 22195554, 24783948, 38559739, 38617236]

Intercellular roles and location: ecm, extracellular, intracellular

Target: GLA
Identifier: P06280
Protein name: Alpha-galactosidase A